vsx1 (ZFIN:ZDB-GENE-990415-205)
GO-CAM causal activity model. Organism: Danio rerio.

Annotated activities:
- vsx1 has chromatin binding [PMID 25150888]
- vsx1 acts causally upstream of or within axial mesoderm development [PMID 24296303]
- vsx1 acts causally upstream of or within negative regulation of DNA-templated transcription [PMID 24296303]
- vsx1 acts causally upstream of or within paraxial mesoderm development [PMID 24296303]
- vsx1 acts causally upstream of or within prechordal plate formation [PMID 25150888]
- vsx1 acts causally upstream of or within negative regulation of axial mesodermal cell fate specification [PMID 24296303]
- vsx1 acts causally upstream of or within paraxial mesodermal cell fate specification [PMID 24296303]
- vsx1 acts causally upstream of or within forebrain development [PMID 25150888]
- vsx1 has transcription cis-regulatory region binding [PMID 24296303]